Organism: Homo sapiens

Regulation collected from pathway and interaction resources:
AR (Androgen receptor) regulates transcription of [this gene product] [HTRIdb; PMID 20610535]
FOXP3 (Forkhead box protein P3) regulates transcription of [this gene product] [HTRIdb; PMID 20554955]
hsa-miR-296-3p targets the mRNA of [this gene product] [miRTarBase; PMID 34899909]
Binding partners, no direction known: MSL1 [BioGRID, HINT, IntAct, Lit-BM-17; PMID 23084835, 16227571, 33961781]; YWHAE [SPIKE; PMID 20936779]; YWHAG [SPIKE; PMID 20936779]; YWHAZ [SPIKE; PMID 20936779]

Intercellular roles and location: intracellular
NetPath pathways: T Cell Receptor (TCR)

Target: MSL2
Identifier: Q9HCI7
Protein name: E3 ubiquitin-protein ligase MSL2